# Vasopressin Drug Metabolism Action Pathway (PW144258)

Organism: Homo sapiens
Category: Drug Action

## Compounds and other labels in the diagram
Vasopressin